Organism: Arabidopsis thaliana
Source: PlantGSEA

Genes (254):
3BETAHSD/D2, ABCG33, ACA8, ACS5, ACS8, AGP18, AGP6, ALC, ALY1, ANNAT7, APD1, ASY3, AT1G01180, AT1G03700, AT1G06440, AT1G09190, AT1G18130, AT1G20520, AT1G23205, AT1G24010, AT1G25025, AT1G29080, AT1G31510, AT1G32950, AT1G47885,
AT1G48200, AT1G51480, AT1G51670, AT1G52460, AT1G52680, AT1G53690, AT1G55760, AT1G56530, AT1G60060, AT1G60570, AT1G62060, AT1G63150, AT1G64020, AT1G64450, AT1G66720, AT1G67020, AT1G67635, AT1G67640, AT1G70430, AT1G72140, AT1G76230, AT1G76780, AT2G02690, AT2G03110, AT2G03280,
AT2G04020, AT2G14160, AT2G16020, AT2G16210, AT2G16620, AT2G16835, AT2G17580, AT2G17920, AT2G18190, AT2G18540, AT2G20616, AT2G21300, AT2G23970, AT2G25780, AT2G26050, AT2G27540, AT2G28050, AT2G29170, AT2G34315, AT2G43660, AT2G44800, AT2G46360, AT2G47020, AT2G47280, AT3G01015,
AT3G01450, AT3G05860, AT3G08810, AT3G09040, AT3G11150, AT3G11210, AT3G13228, AT3G14530, AT3G14760, AT3G17620, AT3G21930, AT3G22800, AT3G25990, AT3G26140, AT3G27330, AT3G27473, AT3G28120, AT3G29060, AT3G30220, AT3G31910, AT3G43150, AT3G43280, AT3G43550, AT3G44140, AT3G45480,
AT3G47660, AT3G48450, AT3G49460, AT3G49710, AT3G50200, AT3G55680, AT3G59190, AT4G02160, AT4G03740, AT4G03820, AT4G03950, AT4G05060, AT4G05080, AT4G10955, AT4G11020, AT4G11170, AT4G11590, AT4G12140, AT4G13330, AT4G14060, AT4G15050, AT4G15720, AT4G17410, AT4G21950, AT4G22440,
AT4G23080, AT4G24170, AT4G24950, AT4G26460, AT4G28940, AT4G30090, AT4G33730, AT4G38480, AT4G39380, AT5G01150, AT5G02570, AT5G02580, AT5G02690, AT5G03400, AT5G04960, AT5G06630, AT5G10400, AT5G12450, AT5G13520, AT5G15790, AT5G18350, AT5G19490, AT5G24313, AT5G24820, AT5G27020,
AT5G27170, AT5G27550, AT5G28190, AT5G37620, AT5G38930, AT5G43550, AT5G46295, AT5G46660, AT5G48530, AT5G50140, AT5G51560, AT5G54020, AT5G55350, AT5G57200, AT5G57790, AT5G59990, AT5G62340, ATA1, ATOBGM, BETAG4, BGAL11, BGLU43, BR6OX1, BT2, CBL8,
CDKD1;1, CHX10, CHX9, CLE10, CLE27, CP29, CTF7, CTL2, CYP705A20, CYP714A2, CYP71A27, CYP79A2, CYP82C4, DG1, DGK6, DOR, EMB3135, ERD2, FEZ, FH3, FLA10, GA20OX1, GASA2, GATA19, GATA23,
GDU7, GER3, GH9B13, GH9B18, GRF13, GulLO2, HDG11, HSFA9, IDH-III, IQD10, IQD26, IRX12, JAG, KNAT1, LBD25, LSH10, MAKR6, MCT2, MEE56, MIRO3, MKK6, MLH3, MUTE, NAC012, NAC058,
NAC065, NAC077, NHD2, OFP2, PEN3, PGL4, PLC4, PPC4, RALFL4, RBK1, RECQ4A, RECQSIM, RIC6, RKL1, ROPGEF12, ROPGEF3, RVE2, SDH1-2, sks3, SMC3, SP1L5, SPL5, ST4B, TBL15, THAS1,
UGT85A3, WRKY12, ZFP10, ZW2

Set: BABU_PPV-INFECTED-PROTOPLAST_DN
Repressed in PPV-infected Arabidopsis protoplasts at one time point and not induced at other time points (Table S3 PubmedID:18613973)
Collection: Literature
